ModelSEED biochemistry: compounds

prostaglandin J2-S-(R)-glutathione (cpd37429): formula C30H45N3O10S, charge -2; SMILES CCCCC[C@H](O)/C=C/[C@H]1C(=O)C[C@@H](SC[C@H](NC(=O)CC[C@H]([NH3+])C(=O)[O-])C(=O)NCC(=O)[O-])[C@@H]1C/C=C\CCCC(=O)[O-]; InChIKey RJCPXHXLCWWGHO-PVBZBVPYSA-L; synonyms (5Z,9beta,13E,15S)-9-({(2R)-2-{[(4S)-4-azaniumyl-4-carboxylatobutanoyl]amino}-3-[(carboxylatomethyl)amino]-3-oxopropyl}sulfanyl)-15-hydroxy-11-oxoprosta-5,13-dien-1-oate; ChEBI 133771; reaction: GSH + PGJ2 <=> prostaglandin J2-S-(R)-glutathione (rxn53018)
prostaglandin J2-S-(S)-glutathione (cpd37430): formula C30H45N3O10S, charge -2; SMILES CCCCC[C@H](O)/C=C/[C@H]1C(=O)C[C@H](SC[C@H](NC(=O)CC[C@H]([NH3+])C(=O)[O-])C(=O)NCC(=O)[O-])[C@@H]1C/C=C\CCCC(=O)[O-]; InChIKey RJCPXHXLCWWGHO-APJWUDRJSA-L; synonyms (5Z,9alpha,13E,15S)-9-({(2R)-2-{[(4S)-4-azaniumyl-4-carboxylatobutanoyl]amino}-3-[(carboxylatomethyl)amino]-3-oxopropyl}sulfanyl)-15-hydroxy-11-oxoprosta-5,13-dien-1-oate; ChEBI 133772; reaction: GSH + PGJ2 <=> prostaglandin J2-S-(S)-glutathione (rxn53019)
(17S)-hydroperoxy-(4Z,7Z,10Z,13Z,15E)-docosapentaenoate (cpd37431): formula C22H33O4, charge -1; SMILES CCCCC[C@@H](/C=C/C=C\C/C=C\C/C=C\C/C=C\CCC(=O)[O-])OO; InChIKey ISPMDQHJXOPONJ-RUPKWMQGSA-M; synonyms (17S)-HPDPA(n-6)(1-); (17S)-HPDoPE(n-6)(1-); (4Z,7Z,10Z,13Z,15E,17S)-17-hydroperoxydocosa-4,7,10,13,15-pentaenoate; ChEBI 133796; reaction: O2 + (4Z,7Z,10Z,13Z,16Z)-docosa-4,7,10,13,16-pentaenoate => (17S)-hydroperoxy-(4Z,7Z,10Z,13Z,15E)-docosapentaenoate (rxn53022)
17-hydroperoxy-(7Z,10Z,13Z,15E,19Z)-docosapentaenoate (cpd37432): formula C22H33O4, charge -1; SMILES CC/C=C\CC(/C=C/C=C\C/C=C\C/C=C\CCCCCC(=O)[O-])OO; InChIKey PQYYUXHETXYOCV-UCMLWGQMSA-M; synonyms (7Z,10Z,13Z,15E,19Z)-17-hydroperoxydocosa-7,10,13,15,19-pentaenoate; (7Z,10Z,13Z,15E,19Z)-hydroperoxydocosahexaenoate; 17-HPDPA(n-3)(1-); 17-HPDoPE(n-3)(1-); ChEBI 133797; reaction: O2 + Docosapentaenoic acid => 17-hydroperoxy-(7Z,10Z,13Z,15E,19Z)-docosapentaenoate (rxn53023)
14-hydroperoxy-(7Z,10Z,12E,16Z,19Z)-docosapentaenoate (cpd37433): formula C22H33O4, charge -1; SMILES CC/C=C\C/C=C\CC(/C=C/C=C\C/C=C\CCCCCC(=O)[O-])OO; InChIKey XHMXFEYXNLBDKE-GZVODVPDSA-M; synonyms (7Z,10Z,12E,16Z,19Z)-14-hydroperoxydocosa-7,10,12,16,19-pentaenoate; 14-HPDPA(n-3)(1-); 14-HPDoPE(1-); 14-HPDoPE(n-3)(1-); ChEBI 133798; reaction: O2 + Docosapentaenoic acid => 14-hydroperoxy-(7Z,10Z,12E,16Z,19Z)-docosapentaenoate (rxn53024)
14-hydroperoxy-(4Z,7Z,10Z,12E,16Z)-docosapentaenoate (cpd37434): formula C22H33O4, charge -1; SMILES CCCCC/C=C\CC(/C=C/C=C\C/C=C\C/C=C\CCC(=O)[O-])OO; InChIKey UFJZZVIIOQTESD-OTAJNUQNSA-M; synonyms (4Z,7Z,10Z,12E,16Z)-14-hydroperoxydocosa-4,7,10,12,16-pentaenoate; 14-HPDPA(1-); 14-HPDPA(n-6)(1-); 14-HPDoPE(n-6)(1-); ChEBI 133799; reaction: O2 + (4Z,7Z,10Z,13Z,16Z)-docosa-4,7,10,13,16-pentaenoate => 14-hydroperoxy-(4Z,7Z,10Z,12E,16Z)-docosapentaenoate (rxn53021)
(5S,6S)-epoxy-18-hydroxy-(7E,9E,11Z,14Z,16E)-eicosapentaenoate (cpd37435): formula C20H27O4, charge -1; SMILES CCC(O)/C=C/C=C\C/C=C\C=C\C=C\[C@@H]1O[C@H]1CCCC(=O)[O-]; InChIKey ZPAJZAMPZXISSE-JXZUESEDSA-M; synonyms (5S,6S)-epoxy-18-hydroxy-(7E,9E,11Z,14Z,16E)-icosapentaenoate; 18-hydroxy-5(S),6(S)-EpEPE(1-); 4-{(2S,3S)-3-[(1E,3E,5Z,8Z,10E)-12-hydroxytetradeca-1,3,5,8,10-pentaen-1-yl]oxiran-2-yl}butanoate; 5(S),6(S)-epoxy-18-HEPE(1-); 5(S),6(S)-epoxy-18-hydroxy-(7E,9E,11Z,14Z,16E)-eicosapentaenoate; ChEBI 133812; reaction: (5S)-hydroperoxy-18-hydroxy-(7E,9E,11Z,14Z,16E)-eicosapentaenoate => H2O + (5S,6S)-epoxy-18-hydroxy-(7E,9E,11Z,14Z,16E)-eicosapentaenoate (rxn53025)
13-hydroxy-(9Z,11E)-octadecadienoate (cpd37436): formula C18H31O3, charge -1; SMILES CCCCCC(O)/C=C/C=C\CCCCCCCC(=O)[O-]; InChIKey HNICUWMFWZBIFP-BSZOFBHHSA-M; synonyms (+/-)13-HODE; (9Z,11E)-13-hydroxyoctadeca-9,11-dienoate; (9Z,11E)-13-hydroxyoctadecadienoate; 13-HODE; MetaCyc 13-HODE; ChEBI 133819; reaction: O2 + 2 H+ + Linoleate + Donor-H2 <=> H2O + Sulfur-Acceptors + 13-hydroxy-(9Z,11E)-octadecadienoate (rxn53029)
(5,6,15R)-trihydroxy-(7E,9E,11Z,13E,17Z)-eicosapentaenoate (cpd37437): formula C20H29O5, charge -1; SMILES CC/C=C\C[C@@H](O)/C=C/C=C\C=C\C=C\C(O)C(O)CCCC(=O)[O-]; InChIKey ZZMKOZNTEJVKRY-GUBQSTNLSA-M; synonyms (7E,9E,11Z,13E,15R,17Z)-5,6,15-trihydroxyeicosapentaenoate; (7E,9E,11Z,13E,15R,17Z)-5,6,15-trihydroxyicosa-7,9,11,13,17-pentaenoate; ChEBI 133821; reaction: O2 + (15R)-hydroxy-(5Z,8Z,11Z,13E,17Z)-eicosapentaenoate => (5,6,15R)-trihydroxy-(7E,9E,11Z,13E,17Z)-eicosapentaenoate (rxn53032)
(5,12,18R)-trihydroxy-(6Z,8E,10E,14Z,16E)-eicosapentaenoate (cpd37438): formula C20H29O5, charge -1; SMILES CC[C@@H](O)/C=C/C=C\CC(O)/C=C/C=C/C=C\C(O)CCCC(=O)[O-]; InChIKey AOPOCGPBAIARAV-OFVAGIAISA-M; synonyms (6Z,8E,10E,14Z,16E,18R)-5,12,18-trihydroxyeicosapentaenoate; (6Z,8E,10E,14Z,16E,18R)-5,12,18-trihydroxyicosa-6,8,10,14,16-pentaenoate; ChEBI 133822; reaction: O2 + 18R-HEPE => (5,12,18R)-trihydroxy-(6Z,8E,10E,14Z,16E)-eicosapentaenoate (rxn53031)
(14R,15S)-dihydroperoxy-(5Z,8Z,10E,12E)-eicosatetraenoate (cpd37443): formula C20H31O6, charge -1; SMILES CCCCC[C@H](OO)[C@@H](/C=C/C=C/C=C\C/C=C\CCCC(=O)[O-])OO; InChIKey USYFDKIQMRDNHC-PEPUZGFWSA-M; synonyms (14R,15S)-DiHPETE(1-); (14R,15S)-dihydroperoxy-(5Z,8Z,10E,12E)-icosatetraenoate; (5Z,8Z,10E,12E,14R,15S)-14,15-bis(hydroperoxy)eicosatetraenoate; (5Z,8Z,10E,12E,14R,15S)-14,15-bis(hydroperoxy)icosa-5,8,10,12-tetraenoate; (5Z,8Z,10E,12E,14R,15S)-14,15-bis(hydroperoxy)icosatetraenoate; ChEBI 133900; reaction: 2 O2 + Arachidonate => (14R,15S)-dihydroperoxy-(5Z,8Z,10E,12E)-eicosatetraenoate (rxn53045)
dUMP residue (cpd37444): formula C9H10N2O7PR2, charge -1; SMILES *O[C@H]1C[C@H](n2ccc(=O)[nH]c2=O)O[C@@H]1COP(*)(=O)[O-]; ChEBI 133902
(8S,15S)-dihydroxy-(5Z,9E,11Z,13E)-eicosatetraenoate (cpd37445): formula C20H31O4, charge -1; SMILES CCCCC[C@H](O)/C=C/C=C\C=C\[C@@H](O)C/C=C\CCCC(=O)[O-]; InChIKey NNPWRKSGORGTIM-HCCKYKKOSA-M; synonyms (5Z,8S,9E,11Z,13E,15S)-8,15-dihydroxyeicosatetraenoate; (5Z,8S,9E,11Z,13E,15S)-8,15-dihydroxyicosa-5,9,11,13-tetraenoate; (5Z,8S,9E,11Z,13E,15S)-8,15-dihydroxyicosatetraenoate; (8S,15S)-DiHETE(1-); (8S,15S)-dihydroxy-(5Z,9E,11Z,13E)-icosatetraenoate; 8(S),15(S)-diHETE; 8(S),15(S)-dihydroxy-5,11-cis-9,13-trans-eicosatetraenoic acid; MetaCyc CPD-24616; ChEBI 133903; reaction: 4 H+ + 2 Donor-H2 + (8S,15S)-dihydroperoxy-(5Z,9E,11Z,13E)-eicosatetraenoate <=> 2 H2O + 2 Sulfur-Acceptors + (8S,15S)-dihydroxy-(5Z,9E,11Z,13E)-eicosatetraenoate (rxn53079)
hypothiocyanous acid (cpd37446): formula CHNOS, charge 0; SMILES N#CSO; InChIKey ZCZCOXLLICTZAH-UHFFFAOYSA-N; synonyms (hydroxysulfanyl)formonitrile; Hypothiocyanite; cyanosulfoxylic acid; hypocyanous acid; nitrilomethane-SO-thioperoxol; ChEBI 133907; reaction: H2O2 + H+ + isothiocyanate => H2O + hypothiocyanous acid (rxn56709)
13,14-epoxy-(4Z,7Z,10Z,16Z,19Z)-docosapentaenoate (cpd37450): formula C22H31O3, charge -1; SMILES CC/C=C\C/C=C\CC1OC1C/C=C\C/C=C\C/C=C\CCC(=O)[O-]; InChIKey DCFKVKFLEPMEGT-UQZHZJRSSA-M; synonyms (+/-)13(14)-EpDPA; (+/-)13(14)-EpDPE; (4Z,7Z,10Z)-12-{3-[(2Z,5Z)-octa-2,5-dien-1-yl]oxiran-2-yl}dodeca-4,7,10-trienoate; (4Z,7Z,10Z,16Z,19Z)-13,14-epoxydocosapentaenoate; 13(14)-EpDPA; 13(14)-EpDPE; 13(14)-EpDoPE; 13(14)-epoxy-(4Z,7Z,10Z,16Z,19Z)-docosapentaenoate; MetaCyc CPD-24654; ChEBI 133933; reaction: O2 + Docosahexaenoic acid + reduced [NADPH--hemoprotein reductase] <=> H2O + H+ + 13,14-epoxy-(4Z,7Z,10Z,16Z,19Z)-docosapentaenoate + oxidized [NADPH--hemoprotein reductase] (rxn53071)
10,11-epoxy-(4Z,7Z,13Z,16Z,19Z)-docosapentaenoate (cpd37451): formula C22H31O3, charge -1; SMILES CC/C=C\C/C=C\C/C=C\CC1OC1C/C=C\C/C=C\CCC(=O)[O-]; InChIKey YYZNJWZRJUGQCW-UQZHZJRSSA-M; synonyms (+/-)10(11)-EpDPA; (+/-)10(11)-EpDPE; (4Z,7Z)-9-{3-[(2Z,5Z,8Z)-undeca-2,5,8-trien-1-yl]oxiran-2-yl}nona-4,7-dienoate; (4Z,7Z,13Z,16Z,19Z)-10,11-epoxydocosapentaenoate; 10(11)-EpDPA; 10(11)-EpDPE; 10(11)-EpDoPE; 10(11)-epoxy-4Z,7Z,13Z,16Z,19Z-docosapentaenoate; MetaCyc CPD-24655; ChEBI 133934; reaction: O2 + Docosahexaenoic acid + reduced [NADPH--hemoprotein reductase] <=> H2O + H+ + 10,11-epoxy-(4Z,7Z,13Z,16Z,19Z)-docosapentaenoate + oxidized [NADPH--hemoprotein reductase] (rxn53072)
19,20-epoxy-(7Z,10Z,13Z,16Z)-docosatetraenoate (cpd37452): formula C22H33O3, charge -1; SMILES CCC1OC1C/C=C\C/C=C\C/C=C\C/C=C\CCCCCC(=O)[O-]; InChIKey LKOFAUCMWTWGQQ-OUVYEZRBSA-M; synonyms (7Z,10Z,13Z,16Z)-18-(3-ethyloxiran-2-yl)octadeca-7,10,13,16-tetraenoate; ChEBI 133935; reaction: O2 + Docosapentaenoic acid + reduced [NADPH--hemoprotein reductase] <=> H2O + H+ + 19,20-epoxy-(7Z,10Z,13Z,16Z)-docosatetraenoate + oxidized [NADPH--hemoprotein reductase] (rxn53073)
16,17-epoxy-(7Z,10Z,13Z,19Z)-docosatetraenoate (cpd37453): formula C22H33O3, charge -1; SMILES CC/C=C\CC1OC1C/C=C\C/C=C\C/C=C\CCCCCC(=O)[O-]; InChIKey QQYGVFSESLSOGB-JRGWTXQPSA-M; synonyms (7Z,10Z,13Z)-15-{3-[(2Z)-pent-2-en-1-yl]oxiran-2-yl}pentadeca-7,10,13-trienoate; ChEBI 133936; reaction: O2 + Docosapentaenoic acid + reduced [NADPH--hemoprotein reductase] <=> H2O + H+ + 16,17-epoxy-(7Z,10Z,13Z,19Z)-docosatetraenoate + oxidized [NADPH--hemoprotein reductase] (rxn53074)
13,14-epoxy-(7Z,10Z,16Z,19Z)-docosatetraenoate (cpd37454): formula C22H33O3, charge -1; SMILES CC/C=C\C/C=C\CC1OC1C/C=C\C/C=C\CCCCCC(=O)[O-]; InChIKey QOMFBJRPKDFMQK-WRWCHPBISA-M; synonyms (7Z,10Z)-12-{3-[(2Z,5Z)-octa-2,5-dien-1-yl]oxiran-2-yl}dodeca-7,10-dienoate; ChEBI 133937; reaction: O2 + Docosapentaenoic acid + reduced [NADPH--hemoprotein reductase] <=> H2O + H+ + 13,14-epoxy-(7Z,10Z,16Z,19Z)-docosatetraenoate + oxidized [NADPH--hemoprotein reductase] (rxn53075)
10,11-epoxy-(7Z,13Z,16Z,19Z)-docosatetraenoate (cpd37455): formula C22H33O3, charge -1; SMILES CC/C=C\C/C=C\C/C=C\CC1OC1C/C=C\CCCCCC(=O)[O-]; InChIKey QYYVKSXGFHDBFT-WRWCHPBISA-M; synonyms (7Z)-9-{3-[(2Z,5Z,8Z)-undeca-2,5,8-trien-1-yl]oxiran-2-yl}non-7-enoate; ChEBI 133938; reaction: O2 + Docosapentaenoic acid + reduced [NADPH--hemoprotein reductase] <=> H2O + H+ + 10,11-epoxy-(7Z,13Z,16Z,19Z)-docosatetraenoate + oxidized [NADPH--hemoprotein reductase] (rxn53076)
20-hydroxy-(4Z,7Z,10Z,13Z,16Z)-docosapentaenoate (cpd37456): formula C22H33O3, charge -1; SMILES CCC(O)CC/C=C\C/C=C\C/C=C\C/C=C\C/C=C\CCC(=O)[O-]; InChIKey KFGLFEVIRKTJEW-MBYQGORISA-M; synonyms (4Z,7Z,10Z,13Z,16Z)-20-hydroxydocosa-4,7,10,13,16-pentaenoate; ChEBI 133939; reaction: O2 + (4Z,7Z,10Z,13Z,16Z)-docosa-4,7,10,13,16-pentaenoate + reduced [NADPH--hemoprotein reductase] <=> H2O + H+ + 20-hydroxy-(4Z,7Z,10Z,13Z,16Z)-docosapentaenoate + oxidized [NADPH--hemoprotein reductase] (rxn53077)
lithocholate sulfate (cpd37457): formula C24H38O6S, charge -2; SMILES C[C@H](CCC(=O)[O-])[C@H]1CC[C@H]2[C@@H]3CC[C@@H]4C[C@H](OS(=O)(=O)[O-])CC[C@]4(C)[C@H]3CC[C@]12C; InChIKey AXDXVEYHEODSPN-HVATVPOCSA-L; synonyms (3alpha,5beta)-3-(sulfonatooxy)cholan-24-oate; 3alpha-(sulfonatooxy)-5beta-cholan-24-oate; lithocholate 3-sulfate(2-); sulfolithocholate(2-); ChEBI 133940; reaction: 3-phosphoadenylylsulfate + Lithocholate <=> Adenosine 3-5-bisphosphate + H+ + lithocholate sulfate (rxn53067)
2-hydroxy-17beta-estradiol 3-sulfate (cpd37458): formula C18H23O6S, charge -1; SMILES C[C@]12CC[C@@H]3c4cc(O)c(OS(=O)(=O)[O-])cc4CC[C@H]3[C@@H]1CC[C@@H]2O; InChIKey SAURDTOTDJOGPE-XSSYPUMDSA-M; synonyms (17beta)-2,17-dihydroxyestra-1,3,5(10)-trien-3-yl sulfate; (17beta)-estra-1,3,5(10)-triene-2,3,17-triol 3-sulfate(1-); 2,17beta-dihydroxyestra-1,3,5(10)-trien-3-yl sulfate; estra-1,3,5(10)-triene-2,3,17beta-triol 3-sulfate(1-); ChEBI 133942; reaction: Adenosine 3-5-bisphosphate + H+ + 2-hydroxy-17beta-estradiol 3-sulfate => 3-phosphoadenylylsulfate + 2-OH-Estradiol (rxn53068)